Relations of Homo sapiens AKAP5 in Comparative Toxicogenomics Database, through Pathway Commons

AKAP5 is affected by 2,3,7,8-tetrachlorodibenzodioxine [PMID 11007951, 33387578]; BKM120 [PMID 36139627]; FR900359 [PMID 37730182]; Lasiocarpine [PMID 32234424]; Licochalcone B [PMID 33647349]; N(alpha)-methyl-L-tryptophan [PMID 31054353]; aflatoxin B1 [PMID 27153756]; aflatoxin M1 [PMID 30928695]; benzo[a]pyrene [PMID 27901495, 32234424]; bis(2-ethylhexyl) phthalate [PMID 31163220]; bisphenol A [PMID 25181051, 29275510, 30816183, 32528016, 33670352]; cycloheximide [PMID 11007951]; methyl methanesulfonate [PMID 23649840]; methylarsonous acid [PMID 16507463]; sotorasib [PMID 36139627]; sulforaphane [PMID 31838189]; sunitinib [PMID 31533062]; tebuconazole [PMID 30458266]; trametinib [PMID 36139627]; valproic acid [PMID 23179753, 26348896].